# PRKRA
Type: protein
Organism: Homo sapiens
Identifier: O75569
Protein name: Interferon-inducible double-stranded RNA-dependent protein kinase activator A

Curated causal relations that act on it:
- EIF2AK2 (Interferon-induced, double-stranded RNA-activated protein kinase) up-regulates the activity of PRKRA by phosphorylation.
  Evidence (PMID 19580324; Homo sapiens): In stressed cells, this activation occurs when PACT, a PKR-binding protein, is phosphorylated and activates PKR.